Relations of Homo sapiens SPINDOC in Comparative Toxicogenomics Database, through Pathway Commons
Pathway Commons computed the links between genes from records about chemicals. Many just mean that two genes share a chemical or a treatment in the cited papers.

SPINDOC has its expression controlled by TP53 [PMID 19946333].
SPINDOC is affected by FR900359 [PMID 37730182]; Licochalcone B [PMID 33647349]; Zinc deficiency [PMID 18593933]; acrylamide [PMID 28959563, 32763439]; all-trans-retinoic acid [PMID 33167477]; benzo[a]pyrene [PMID 27901495]; caffeine [PMID 35688186]; coumarin [PMID 35688186]; doxorubicin [PMID 29803840]; lead(0) [PMID 28903495]; paracetamol [PMID 22230336]; valproic acid [PMID 23179753, 25979313].